Data on one enzyme class from the literature (BRENDA)
Reaction: thiamine diphosphate + ADP = adenosine thiamine triphosphate + phosphate
Natural substrates and products in Escherichia coli: thiamine diphosphate + ADP -> adenosine thiamine triphosphate + phosphate (biosynthesis of adenosine thiamine triphosphate. Adenosine thiamine triphosphate appears to be a signal produced in bacteria in response to some form of cellular stress) [Makarchikov 2007]; thiamine diphosphate + ATP -> adenosine thiamine triphosphate + diphosphate (biosynthesis of adenosine thiamine triphosphate. Adenosine thiamine triphosphate appears to be a signal produced in bacteria in response to some form of cellular stress) [Makarchikov 2007]
Substrates and products in Escherichia coli: thiamine diphosphate + ADP -> adenosine thiamine triphosphate + phosphate (the enzyme does not accept a thiamine phopshate other than thiamine diphosphate as substrate) [Makarchikov 2007]; thiamine diphosphate + ATP -> adenosine thiamine triphosphate + diphosphate (the enzyme does not accept a thiamine phopshate other than thiamine diphosphate as substrate) [Makarchikov 2007]
Metals and ions in Escherichia coli: Mg2+ (5 mM, requirement for divalent metal ions, Mn2+ is most efficient) [Makarchikov 2007]; Mn2+ (5 mM, requirement for divalent metal ions, Mg2+ is 70% less effective than Mg2+) [Makarchikov 2007]; 5 mM Ca2+ has no effect on activity [Makarchikov 2007]
Activators (+) in Escherichia coli: heat-stable soluble activator (requirement for a heat-stable soluble activator present in bacterial extracts) [Makarchikov 2007]
Inhibitors (-) in Escherichia coli: bis-Tris-propane [Makarchikov 2007]
KM in Escherichia coli: varying the ADP concentration does not yield Michealis-Menten kinetics [Makarchikov 2007]; 4.2 mM for thiamine diphosphate (pH 6.5, 37°C, cosubstrate: ADP) [Makarchikov 2007]
Specific activity in Escherichia coli: 0.00008 µmol/min/mg [Makarchikov 2007]
pH optimum in Escherichia coli: 6.5-7 [Makarchikov 2007]
Purification in Escherichia coli: partial [Makarchikov 2007]

Enzyme: EC 2.7.7.B3: thiamine diphosphate adenylyl transferase.
Class: Transferases > Transferring phosphorus-containing groups > Nucleotidyltransferases
Synonyms: ThDP adenylyl transferase, thiamine diphosphate adenylyl transferase
Protein in Escherichia coli: studied in [Makarchikov 2007]
Names used in Escherichia coli: ThDP adenylyl transferase [Makarchikov 2007]; thiamine diphosphate adenylyl transferase [Makarchikov 2007]

References:
[Makarchikov 2007] Makarchikov, A.F.; Brans, A.; Bettendorff, L. Thiamine diphosphate adenylyl transferase from E. coli: functional characterization of the enzyme synthesizing adenosine thiamine triphosphate (2007), BMC Biochem., 8, 17.